Presqualene diphosphate (cpd02169) in ModelSEED biochemistry

formula C30H49O7P2, charge -3, mass 584.0; SMILES CC(C)=CCC/C(C)=C/CC/C(C)=C/[C@H]1[C@H](COP(=O)([O-])OP(=O)([O-])[O-])[C@]1(C)CC/C=C(\C)CCC=C(C)C; InChIKey ATZKAUGGNMSCCY-QLYDTTAWSA-K

KEGG C03428; MetaCyc CPD-465; BiGG psqldp

Formed in:
- 2 Farnesyldiphosphate => PPi + Presqualene diphosphate (rxn00498, EC 2.5.1.-, 2.5.1.103)
Consumed in:
- NADPH + H+ + Presqualene diphosphate => NADP + PPi + Supraene (rxn02062, EC 1.3.1.96, 2.5.1.21)
- Presqualene diphosphate <=> PPi + Dehydrosqualene (rxn16635, EC 2.5.1.96)
- NADPH + H+ + Presqualene diphosphate => NADP + PPi + C30 botryococcene (rxn23549, EC 1.3.1.97, 2.5.1.-)
- NADH + H+ + Presqualene diphosphate => NAD + PPi + Supraene (rxn28880, EC 2.5.1.21)
- H+ + Presqualene diphosphate + NADH-P-OR-NOP <=> PPi + Supraene + NAD-P-OR-NOP (rxn38676, EC 2.5.1.21)
- NADPH + H+ + Presqualene diphosphate => NADP + PPi + C30 Botryococcene (rxn40071, EC 1.3.1.97)
- H2O + Presqualene diphosphate <=> PPi + hydroxysqualene (rxn45829, EC 4.2.3.156)